TRIM48 (Homo sapiens): relations recorded in Comparative Toxicogenomics Database

TRIM48 is affected by 17beta-hydroxy-5alpha-androstan-3-one [PMID 29581250]; benzo[a]pyrene [PMID 20106945, 27901495]; calcitriol [PMID 21592394]; malathion [PMID 37047231]; paracetamol [PMID 26690555]; testosterone [PMID 21592394].